Organism: Escherichia coli K-12 MG1655
Source: CoryneRegNet 7

Activated targets (48):
Operon starting at b0733
  - cydA (b0733), cytochrome bd-I subunit 1: site GTTAATTATAATATA and TATAATTATAAGTTA and GTTAACTAAATGTTA and ATTGAAACATGATTA and GCTATAAATTGATCA and GAGTTTTTATTAACA, experimental (RegulonDB)
  - cydB (b0734), cytochrome bd-I subunit 2: experimental (RegulonDB)
Operon starting at b1210
  - hemA (b1210), glutamyl-tRNA reductase: experimental (RegulonDB)
  - prmC (b1212), protein-(glutamine-N(5)) methyltransferase: experimental (RegulonDB)
  - prfA (b1211), peptide chain release factor RF1: experimental (RegulonDB)
Operon starting at b0040
  - caiB (b0038), gamma-butyrobetainyl-CoA:carnitine CoA transferase: experimental (RegulonDB)
  - caiA (b0039), crotonobetainyl-CoA reductase: experimental (RegulonDB)
  - caiT (b0040), L-carnitine:gamma-butyrobetaine antiporter: site TTTATTTTTGTTAAC and ATAATTATTATTAAC and TTAATTTTGATTAAT and TTAATAATCAGTTTG, experimental (RegulonDB)
  - caiE (b0035), putative transferase CaiE: experimental (RegulonDB)
  - caiD (b0036), crotonobetainyl-CoA hydratase: experimental (RegulonDB)
  - caiC (b0037), carnitine--CoA ligase: experimental (RegulonDB)
Operon starting at b0972
  - hyaB (b0973), hydrogenase 1 large subunit: experimental (RegulonDB)
  - hyaC (b0974), hydrogenase 1 cytochrome b subunit: experimental (RegulonDB)
  - hyaA (b0972), hydrogenase 1 small subunit: site CCATTTTTATCGCTA and TTCACTACGCTTTATTAACAAT, experimental (RegulonDB)
  - hyaF (b0977), protein HyaF: experimental (RegulonDB)
  - hyaE (b0976), putative HyaA chaperone: experimental (RegulonDB)
  - hyaD (b0975), putative hydrogenase 1 maturation protease HyaD: experimental (RegulonDB)
Operon starting at b1012
  - rutF (b1007), FMN reductase RutF: experimental (RegulonDB)
  - rutA (b1012), pyrimidine monooxygenase RutA: site AAAGTGGACTAAACG, experimental (RegulonDB)
  - rutD (b1009), putative aminoacrylate hydrolase RutD: experimental (RegulonDB)
  - rutG (b1006), pyrimidine:H(+) symporter: experimental (RegulonDB)
  - rutC (b1010), 3-aminoacrylate deaminase: experimental (RegulonDB)
  - rutE (b1008), putative malonic semialdehyde reductase: experimental (RegulonDB)
  - rutB (b1011), ureidoacrylate amidohydrolase: experimental (RegulonDB)
Operon starting at b2296
  - ackA (b2296), acetate kinase: experimental (RegulonDB)
Operon starting at b4240
  - treB (b4240), trehalose-specific PTS enzyme IIBC component: site TAACGGCGTATTACC, experimental (RegulonDB)
  - treC (b4239), trehalose-6-phosphate hydrolase: experimental (RegulonDB)
- dcuC (b0621), anaerobic C4-dicarboxylate transporter DcuC: site GCGGAAATATTTAAC, experimental (RegulonDB)
Operon starting at b0978
  - appA (b0980), periplasmic phosphoanhydride phosphatase/multiple inositol-polyphosphate phosphatase: experimental (RegulonDB)
  - appB (b0979), cytochrome bd-II subunit 2: experimental (RegulonDB)
  - appC (b0978), cytochrome bd-II subunit 1: experimental (RegulonDB)
  - appX (b4592), cytochrome bd-II accessory subunit AppX: experimental (RegulonDB)
Operon starting at b0827
  - moeB (b0826), molybdopterin-synthase adenylyltransferase: experimental (RegulonDB)
  - moeA (b0827), molybdopterin molybdotransferase: site TATTTATAGCAAAAG, experimental (RegulonDB)
Operon starting at b0619
  - dpiB (b0619), sensor histidine kinase DpiB: site TGTTATCGAT, experimental (RegulonDB)
  - dpiA (b0620), DNA-binding transcriptional dual regulator DpiA: experimental (RegulonDB)
- iraM (b1160), anti-adaptor protein IraM: site AAATTAATTAAAATG and CCTGTAATTAAAACA, experimental (RegulonDB)
- appY (b0564), DNA-binding transcriptional activator AppY: site TGTTAATAAA, experimental (RegulonDB)
Operon starting at b0887
  - cydD (b0887), heme ABC transporter subunit CydD: experimental (RegulonDB)
  - cydC (b0886), heme ABC transporter subunit CydC: experimental (RegulonDB)
Operon starting at b3566
  - xylR (b3569), DNA-binding transcriptional dual regulator XylR: experimental (RegulonDB)
- ybdN (b0602), putative PAPS reductase/DUF3440 domain-containing protein YbdN: site CTGTTAATTATAAAG, experimental (RegulonDB)
Operon starting at b0904
  - pflB (b0903), pyruvate formate-lyase: experimental (RegulonDB)
  - focA (b0904), formate channel FocA: site CGACGAGATACTAAC and ATTTGATTATCCAAA and CAAATTACCGATATT, experimental (RegulonDB)
Operon starting at b3517
  - gadA (b3517), glutamate decarboxylase A: experimental (RegulonDB)
  - gadX (b3516), DNA-binding transcriptional dual regulator GadX: experimental (RegulonDB)
Operon starting at b4123
  - fumB (b4122), fumarase B: experimental (RegulonDB)
- grcA (b2579), stress-induced alternate pyruvate formate-lyase subunit: site AAATGGATTTTATTG and TTACATCAACTTATG, experimental (RegulonDB)

Repressed targets (115):
Operon starting at b4014
  - aceA (b4015), isocitrate lyase: experimental (RegulonDB)
  - aceB (b4014), malate synthase A: experimental (RegulonDB)
  - aceK (b4016), isocitrate dehydrogenase kinase/phosphatase: experimental (RegulonDB)
Operon starting at b3321
  - rpsS (b3316), 30S ribosomal subunit protein S19: experimental (RegulonDB)
  - rpsC (b3314), 30S ribosomal subunit protein S3: experimental (RegulonDB)
  - rplC (b3320), 50S ribosomal subunit protein L3: experimental (RegulonDB)
  - rpsQ (b3311), 30S ribosomal subunit protein S17: experimental (RegulonDB)
  - rplP (b3313), 50S ribosomal subunit protein L16: experimental (RegulonDB)
  - rpsJ (b3321), 30S ribosomal subunit protein S10: experimental (RegulonDB)
  - rpmC (b3312), 50S ribosomal subunit protein L29: experimental (RegulonDB)
  - rplD (b3319), 50S ribosomal subunit protein L4: experimental (RegulonDB)
  - rplW (b3318), 50S ribosomal subunit protein L23: experimental (RegulonDB)
  - rplB (b3317), 50S ribosomal subunit protein L2: experimental (RegulonDB)
  - rplV (b3315), 50S ribosomal subunit protein L22: experimental (RegulonDB)
Operon starting at b0618
  - citX (b0614), apo-citrate lyase phosphoribosyl-dephospho-CoA transferase: experimental (RegulonDB)
  - citC (b0618), citrate lyase synthetase: site ATCGATAACA, experimental (RegulonDB)
  - citF (b0615), citrate lyase alpha subunit: experimental (RegulonDB)
  - citG (b0613), triphosphoribosyl-dephospho-CoA synthase: experimental (RegulonDB)
  - citD (b0617), citrate lyase acyl carrier protein: experimental (RegulonDB)
  - citE (b0616), citrate lyase beta subunit: experimental (RegulonDB)
- rhaT (b3907), rhamnose/lyxose:H(+) symporter: site TTGATAATCATTTTC and TATCATTTAATTAAC and TAACTATAATGAACC, experimental (RegulonDB)
Operon starting at b2096
  - gatZ (b2095), putative tagatose-1,6-bisphosphate aldolase 2 chaperone: experimental (RegulonDB)
  - gatD (b2091), galactitol-1-phosphate 5-dehydrogenase: experimental (RegulonDB)
  - gatY (b2096), tagatose-1,6-bisphosphate aldolase 2: experimental (RegulonDB)
  - gatA (b2094), galactitol-specific PTS enzyme IIA component: experimental (RegulonDB)
  - gatB (b2093), galactitol-specific PTS enzyme IIB component: experimental (RegulonDB)
  - gatC (b2092), pseudo: experimental (RegulonDB)
Operon starting at b1243
  - oppF (b1247), murein tripeptide ABC transporter/oligopeptide ABC transporter ATP binding subunit OppF: experimental (RegulonDB)
  - oppC (b1245), murein tripeptide ABC transporter/oligopeptide ABC transporter inner membrane subunit OppC: experimental (RegulonDB)
  - oppD (b1246), murein tripeptide ABC transporter/oligopeptide ABC transporter ATP binding subunit OppD: experimental (RegulonDB)
  - oppB (b1244), murein tripeptide ABC transporter/oligopeptide ABC transporter inner membrane subunit OppB: experimental (RegulonDB)
  - oppA (b1243), oligopeptide ABC transporter periplasmic binding protein: experimental (RegulonDB)
Operon starting at b0432
  - cyoE (b0428), heme O synthase: experimental (RegulonDB)
  - cyoD (b0429), cytochrome bo3 subunit 4: experimental (RegulonDB)
  - cyoA (b0432), cytochrome bo3 subunit 2: site AAACAATTATTTAAC, experimental (RegulonDB)
  - cyoB (b0431), cytochrome bo3 subunit 1: experimental (RegulonDB)
  - cyoC (b0430), cytochrome bo3 subunit 3: experimental (RegulonDB)
- mdh (b3236), malate dehydrogenase: site TATTATATTGATAAA, experimental (RegulonDB)
Operon starting at b2979
  - glcA (b2975), glycolate/lactate:H(+) symporter GlcA: experimental (RegulonDB)
  - glcD (b2979), glycolate dehydrogenase, predicted FAD-linked subunit: site CTCAATGTTAAATTG and TTAAATTGATGTAAC, experimental (RegulonDB)
  - glcE (b4468), glycolate dehydrogenase, predicted FAD-binding subunit: experimental (RegulonDB)
  - glcF (b4467), glycolate dehydrogenase,: experimental (RegulonDB)
  - glcG (b2977), putative heme-binding protein GlcG: experimental (RegulonDB)
  - glcB (b2976), malate synthase G: experimental (RegulonDB)
Operon starting at b2288
  - nuoA (b2288), NADH:quinone oxidoreductase subunit A: site TTACATAATATCAAC, experimental (RegulonDB)
  - nuoB (b2287), NADH:quinone oxidoreductase subunit B: experimental (RegulonDB)
  - nuoL (b2278), NADH:quinone oxidoreductase subunit L: experimental (RegulonDB)
  - nuoM (b2277), NADH:quinone oxidoreductase subunit M: experimental (RegulonDB)
  - nuoN (b2276), NADH:quinone oxidoreductase subunit N: experimental (RegulonDB)
  - nuoJ (b2280), NADH:quinone oxidoreductase subunit J: experimental (RegulonDB)
  - nuoK (b2279), NADH:quinone oxidoreductase subunit K: experimental (RegulonDB)
  - nuoH (b2282), NADH:quinone oxidoreductase subunit H: experimental (RegulonDB)
  - nuoF (b2284), NADH:quinone oxidoreductase subunit F: experimental (RegulonDB)
  - nuoI (b2281), NADH:quinone oxidoreductase subunit I: experimental (RegulonDB)
  - nuoC (b2286), NADH:quinone oxidoreductase subunit CD: experimental (RegulonDB)
  - nuoE (b2285), NADH:quinone oxidoreductase subunit E: experimental (RegulonDB)
  - nuoG (b2283), NADH:quinone oxidoreductase subunit G: experimental (RegulonDB)
- aldA (b1415), aldehyde dehydrogenase A: site GTTACGTTAAAAATT and TTTGTGAACCACTTG and GTTAATTAACAATGT and TCACCGAAAACAAAC and TAACAATGTATTCAC, experimental (RegulonDB)
Operon starting at b3603
  - lldD (b3605), L-lactate dehydrogenase: experimental (RegulonDB)
  - lldR (b3604), DNA-binding transcriptional dual regulator LldR: experimental (RegulonDB)
  - lldP (b3603), lactate/glycolate:H(+) symporter LldP: site CATAACATTTAGTTA and CATTATCCCTACACA, experimental (RegulonDB)
Operon starting at b0113
  - aceF (b0115), pyruvate dehydrogenase E2 subunit: experimental (RegulonDB)
  - aceE (b0114), pyruvate dehydrogenase E1 component: experimental (RegulonDB)
  - lpd (b0116), lipoamide dehydrogenase: site TTAAAAATTGTTAAC and GTTAACAATTTTGTA, experimental (RegulonDB)
Operon starting at b2342
  - fadI (b2342), 3-ketoacyl-CoA thiolase FadI: site TAACCATTTTTTTAC, experimental (RegulonDB)
  - fadJ (b2341), multifunctional 3-hydroxyacyl-CoA dehydrogenase/3-hydroxyacyl-CoA epimerase/enoyl-CoA hydratase FadJ: experimental (RegulonDB)
Operon starting at b4132
  - cadA (b4131), lysine decarboxylase 1: experimental (RegulonDB)
  - cadB (b4132), lysine:cadaverine antiporter: site GTTAAATTTATGTAA, experimental (RegulonDB)
- betT (b0314), choline:H(+) symporter: site GTTACGAATTTGATT and ATTTTAAATAGTAAC, experimental (RegulonDB)
Operon starting at b2997
  - hybB (b2995), hydrogenase 2 membrane subunit: experimental (RegulonDB)
  - hybG (b2990), hydrogenase maturation factor HybG: experimental (RegulonDB)
  - hybC (b2994), hydrogenase 2 large subunit: experimental (RegulonDB)
  - hybO (b2997), hydrogenase 2 small subunit: site GTGTAATTAATTAAA, experimental (RegulonDB)
  - hybD (b2993), hydrogenase 2 maturation protease: experimental (RegulonDB)
  - hybE (b2992), hydrogenase 2-specific chaperone: experimental (RegulonDB)
  - hybF (b2991), hydrogenase maturation protein HybF: experimental (RegulonDB)
  - hybA (b2996), hydrogenase 2: experimental (RegulonDB)
- ydeA (b1528), putative exporter YdeA: site ATTCACATCATTAAC, experimental (RegulonDB)
- icd (b1136), isocitrate dehydrogenase: site CAAATCATTAACAAA and GTATTGACAAGCCAA, experimental (RegulonDB)
- fadE (b0221), acyl-CoA dehydrogenase: site GTTTACAATATAATT, experimental (RegulonDB)
Operon starting at b1298
  - puuC (b1300), gamma-glutamyl-gamma-aminobutyraldehyde dehydrogenase: experimental (RegulonDB)
  - puuD (b1298), gamma-glutamyl-gamma-aminobutyrate hydrolase: site AATATAATGAACAAT, experimental (RegulonDB)
  - puuB (b1301), gamma-glutamylputrescine oxidase: experimental (RegulonDB)
  - puuR (b1299), DNA-binding transcriptional repressor PuuR: experimental (RegulonDB)
  - puuE (b1302), 4-aminobutyrate aminotransferase PuuE: experimental (RegulonDB)
Operon starting at b0313
  - betB (b0312), betaine aldehyde dehydrogenase: experimental (RegulonDB)
  - betA (b0311), choline dehydrogenase: experimental (RegulonDB)
  - betI (b0313), DNA-binding transcriptional repressor BetI: site GTTTATCTATTAAAG and GTTACTATTTAAAAT, experimental (RegulonDB)
- tpx (b1324), lipid hydroperoxide peroxidase: site CTAACTGTCAATAAC, experimental (RegulonDB)
- fnr (b1334), DNA-binding transcriptional dual regulator FNR: experimental (RegulonDB)
- ndh (b1109), NADH:quinone oxidoreductase II: site GTTAATTAAGAGCTA and TAACCATTAATTAAC and ATTAACAATTGGTTA and ACAAAACTTGATTAA and GTTAATAACCATTAA and TAACAATTGGTTAAT, experimental (RegulonDB)
- glpD (b3426), aerobic glycerol 3-phosphate dehydrogenase: experimental (RegulonDB)
Operon starting at b4039
  - ubiC (b4039), chorismate lyase: experimental (RegulonDB)
  - ubiA (b4040), 4-hydroxybenzoate octaprenyltransferase: experimental (RegulonDB)
Operon starting at b1297
  - puuP (b1296), putrescine:H(+) symporter PuuP: experimental (RegulonDB)
  - puuA (b1297), glutamate-putrescine ligase: site ATTGTTCATTATATT, experimental (RegulonDB)
Operon starting at b2742
  - rpoS (b2741), RNA polymerase sigma factor RpoS: site AGGCTTGATCACAAC and CAACATTTTGTTAGC, experimental (RegulonDB)
- uvrA (b4058), UvrABC excision nuclease subunit A: site TCATAATTAACCGTT and AGTGTAAACGCGCGA and ATTGTTACACAACAC and ATGTTGTGACCTCGG, experimental (RegulonDB)
- ompW (b1256), outer membrane protein W: site TTCGTCACGTTTTTATAA, experimental (RegulonDB)
Operon starting at b3846
  - fadB (b3846), multifunctional enoyl-CoA hydratase, 3-hydroxyacyl-CoA epimerase, Delta(3)-cis- Delta(2)-trans-enoyl-CoA isomerase, L-3-hydroxyacyl-CoA dehydrogenase: site GTTAAAAATATGCAA, experimental (RegulonDB)
  - fadA (b3845), 3-ketoacyl-CoA thiolase: experimental (RegulonDB)
- gltA (b0720), citrate synthase: site TAACAACTTTGTTGA, experimental (RegulonDB)
- fadL (b2344), long-chain fatty acid outer membrane channel/bacteriophage T2 receptor: site AAACATACTTGCAAC, experimental (RegulonDB)
- ssb (b4059), ssDNA-binding protein: site AACGGTTAATTATGA and GTGTTGTGTAACAAT and CCGAGGTCACAACAT and TCGCGCGTTTACACT, experimental (RegulonDB)
- acnB (b0118), AcnB: site TTTAAATTTTGACTA and GTTGAGAAAGGTGAT and AGAAAGGTGATTATC and GCGAATTAACGAAGT and TAACGAAGTTTTTAC and CTTTTTTATGTTGCT and GTTGCTTTTTTGTAA, experimental (RegulonDB)
Operon starting at b2241
  - glpC (b2243), anaerobic glycerol-3-phosphate dehydrogenase subunit C: experimental (RegulonDB)
  - glpB (b2242), anaerobic glycerol-3-phosphate dehydrogenase subunit B: experimental (RegulonDB)
  - glpA (b2241), anaerobic glycerol-3-phosphate dehydrogenase subunit A: experimental (RegulonDB)
- sodA (b3908), superoxide dismutase (Mn): site ATTGATAATCATTTT and ATATCATTTAATTAA and TTAACTATAATGAAC, experimental (RegulonDB)
- fadH (b3081), 2,4-dienoyl-CoA reductase: site TAACAATTATTTTAC, experimental (RegulonDB)
- acnA (b1276), aconitate hydratase 1: site GTTATCAAATCGTTA, experimental (RegulonDB)
- dctA (b3528), C4 dicarboxylate/orotate:H(+) symporter: experimental (RegulonDB)
Operon starting at b1612
  - fumA (b1612), fumarase A: experimental (RegulonDB)
  - fumC (b1611), fumarase C: experimental (RegulonDB)
- ptsG (b1101), glucose-specific PTS enzyme IIBC component: site GTTTTGTCAAAATGT and GTTGAAACGTGATAG and TGTGTAATAAATAAA, experimental (RegulonDB)

Targets with both effects (8):
Operon starting at b0721
  - sdhA (b0723), succinate:quinone oxidoreductase, FAD binding protein: experimental (RegulonDB)
  - sdhC (b0721), succinate:quinone oxidoreductase, membrane protein SdhC: site ATTGTAATGATTTTG and AATGATTTTGTGAAC and GTTAATCTGGACCTA, experimental (RegulonDB); site GTTAATCTTAGGTGA and TTTGTTGAATGATTG, experimental (RegulonDB)
  - sucC (b0728), succinyl-CoA synthetase subunit beta: experimental (RegulonDB)
  - sucA (b0726), subunit of E1(0) component of 2-oxoglutarate dehydrogenase: experimental (RegulonDB)
  - sucD (b0729), succinyl-CoA synthetase subunit alpha: experimental (RegulonDB)
  - sucB (b0727), 2-oxoglutarate dehydrogenase E2 subunit: experimental (RegulonDB)
  - sdhD (b0722), succinate:quinone oxidoreductase, membrane protein SdhD: experimental (RegulonDB)
  - sdhB (b0724), succinate:quinone oxidoreductase,: experimental (RegulonDB)

Regulon: arcA regulon
Regulator gene: b4401, DNA-binding transcriptional dual regulator ArcA
